Biotin biosynthetic pathway from BioA to BioF
A continuous fluorescence displacement assay for BioA: An enzyme involved in biotin biosynthesis. Daniel J. Wilson, et al. Anal Biochem. ;416(1):27-38. PMC3135573, F1

Candidate Homo sapiens genes, from OCR of the figure and alias matching: WDTC1, TCEA1
